Reaction: PMF [side 1] + 3 Na(+) [side 1] + L-glutamate [side 1] + K(+) [side 2] = PMF [side 2] + 3 Na(+) [side 2] + L-glutamate [side 2] + K(+) [side 1]
Mass and charge balanced. Transport between compartments.

The same reaction in each source database:
- BiGG: L-Glutamate [cytosol] + H+ [cytosol] + 3 Sodium [cytosol] + Potassium [extracellular] = Potassium [cytosol] + L-Glutamate [extracellular] + H+ [extracellular] + 3 Sodium [extracellular]
- Rhea: K(+)(in) + L-glutamate(out) + 3 Na(+)(out) + H(+)(out) = K(+)(out) + L-glutamate(in) + 3 Na(+)(in) + H(+)(in)
- VMH: h [extracellular] + 3 Sodium [extracellular] + potassium [cytosol] + L-glutamate [extracellular] => h [cytosol] + 3 Sodium [cytosol] + L-glutamate [cytosol] + potassium [extracellular]

Names: Glutamate transport via Na, H symport and K antiport

Source identifiers: BiGG GLUt6, Rhea 70699, VMH GLUt6
MetaNetX MNXR100302
